Ortholog: toxin CptA
KEGG ortholog K19168
Symbol: cptA

[Functional classification]
* KEGG Orthology (KO) > Brite Hierarchies > Protein families: signaling and cellular processes > Prokaryotic defense system
* Prokaryotic defense system > Toxin-antitoxin system (TA system) > Type IV TA system > CptA-CptB

[Genes in model organisms]
* Escherichia coli K-12 MG1655: ygfX

[References]
* Masuda H et al. A novel membrane-bound toxin for cell division, CptA (YgfX), inhibits polymerization of cytoskeleton proteins, FtsZ and MreB, in Escherichia coli. FEMS Microbiol Lett 328:174-81 (2012) doi:10.1111/j.1574-6968.2012.02496.x
